Text mining of the figure suggests these Homo sapiens genes: AHR, AR, CYP1B1, CYP1A1, RPE, AIPL1, ARNT, SOCS2, APC, FOXP3, BDNF

Caption: (A) Aryl hydrocarbon receptor (AhR) signaling pathway and its involvement in various ocular disorders as shown in animal models.4 (B) Immune and neurological consequences of AhR activation
Paper: Safety and Biodistribution of Topical Laquinimod, an Immunomodulator Targeting Aryl Hydrocarbon Receptor: The LION Study. Dalia El Feky, et al. Ophthalmol Sci. 2026 Jun;6(6). PMC13213862, F1
Pathway figure: Aryl hydrocarbon receptor (AhR) signaling pathway and its involvement in various ocular disorders as shown in animal models
